Pias3: innate immunity interactions
Curated in InnateDB. Organism: Mus musculus.

- Complex of 3 interactors (physical association). anti tag coimmunoprecipitation, kidney cell line, PMID 12387893
- Irf1 physically interacts with Pias3 (physical interaction). two hybrid, PMID 12387893; anti tag coimmunoprecipitation, kidney cell line, PMID 12387893
- Pias3 interacts with Hbb-b1 (physical association; Hbb-b1 dna). chromatin immunoprecipitation assay, erythroid progenitor cell, erythroleukemia cell line, PMID 25713074
- Pias3 interacts with Klf1 (physical association). anti bait coimmunoprecipitation, erythroid progenitor cell, erythroleukemia cell line, PMID 25713074
- Pias3 interacts with Smap2 (physical association). two hybrid, PMID 18413247
- Pias3 physically interacts with Stat3 (physical interaction). coimmunoprecipitation, myeloblast, myelocytic leukemia cell line, PMID 9388184
- Rela interacts with Pias3 (physical association). anti bait coimmunoprecipitation, T cell, hybridoma cell line, PMID 15155458
- Sumo1 physically interacts with Pias3 (physical interaction). anti tag coimmunoprecipitation, PMID 12387893
- Ube2i physically interacts with Pias3 (physical interaction). anti tag coimmunoprecipitation, PMID 12387893